EC 2.4.1.156: indolylacetyl-myo-inositol galactosyltransferase (BRENDA)
Reaction: UDP-alpha-D-galactose + (indol-3-yl)acetyl-myo-inositol = UDP + 5-O-(indol-3-yl)acetyl-myo-inositol D-galactoside
Class: Transferases > Glycosyltransferases > Hexosyltransferases
Synonyms: galactosyltransferase, uridine diphosphogalactose-indolylacetylinositol, indol-3-ylacetyl-myo-inositol galactoside synthase
MetaCyc pathways: indole-3-acetate inactivation IX

Protein:
- sweet corn; Zea mays [Corcuera 1982]

Natural substrates and products:
- UDPgalactose + indol-3-ylacetyl-myo-inositol -> UDP + 5-O-(indol-3-ylacetyl-myo-inositol) D-galactoside (involved in metabolism of indol-3-ylacetic acid, a plant growth hormone); Zea mays [Corcuera 1982]

Substrates and products:
- UDPgalactose + indol-3-ylacetyl-myo-inositol -> UDP + 5-O-(indol-3-ylacetyl-myo-inositol) D-galactoside (no substrate: UDPglucose); Zea mays [Corcuera 1982]

Metals and ions:
- Ca2+ (slight activation); Zea mays [Corcuera 1982]

Inhibitors (-):
- EDTA; Zea mays [Corcuera 1982]
- Mg2+ (weak); Zea mays [Corcuera 1982]
- Mn2+; Zea mays [Corcuera 1982]
- Zn2+; Zea mays [Corcuera 1982]

Source tissue:
- kernel (immature); Zea mays [Corcuera 1982]

pH optimum:
- 7.6 (assay at); Zea mays [Corcuera 1982]

Temperature optimum:
- 37 °C (assay at); Zea mays [Corcuera 1982]

Stability:
- 2-mercaptoethanol stabilizes during ammonium sulfate fractionation and dialysis; Zea mays [Corcuera 1982]

Purification:
- partial; Zea mays [Corcuera 1982]

References:
[Corcuera 1982] Corcuera, L.J.; Michalczuk, L.; Bandurski, R.S. Enzymic synthesis of indol-3-ylacetyl-myo-inositol galactoside (1982), Biochem. J., 207, 283-290.